Olfr267 (MGI:MGI:3030101)
GO-CAM causal activity model. Organism: Mus musculus.

Annotated activities:
- Or2k2 acts causally upstream of or within G protein-coupled receptor signaling pathway [PMID 14611657]
- Or2k2 acts causally upstream of or within sensory perception of smell [PMID 14611657]
- Or2k2 has olfactory receptor activity [PMID 14611657]
Other statements:
- Or2k2 (located in membrane) [PMID 14611657]